N(7)-methylguanine-tRNA biosynthesis in Pseudomonas fluorescens (strain Pf0-1)

Class: tRNA modification

Member: tRNA (guanine-N(7)-)-methyltransferase, gene trmB (Pfl01_5329), UniProt Q3K588, EC 2.1.1.33
  guanosine(46) in tRNA + S-adenosyl-L-methionine = N(7)-methylguanosine(46) in tRNA + S-adenosyl-L-homocysteine [RHEA:42708]
  Evidence for the pathway: by sequence model
